TMT1 detects aa starvation
GO-CAM causal activity model. Organism: Saccharomyces cerevisiae S288C.

Activities:
1. trans-aconitate 3-methyltransferase activity, enabled by TMT1 [PMID 11695919]
   occurs in: cytosol [PMID 11695919]
   part of: cellular response to amino acid starvation [PMID 18092814]

Gene products: TMT1